Text mining of the figure suggests these Homo sapiens genes: SET, FOXP3, LEPR, HIF1A, PFKM, CYP19A1

Caption: Enrichment of prhRBPs in metabolic processes. (A) GSEA analysis of prhRBPs. (B) KEGG pathway analysis of prhRBPs.
Paper: Identification of Prognosis-related Hub RNA Binding Proteins Function through Regulating Metabolic Processes in Tongue Cancer. Tao Shen, et al. J Cancer. 2021;12(8):2230-2242. PMC7974894, F7
Pathway figure: Identification of Prognosis-related Hub RNA Binding Proteins Function through Regulating Metabolic Processes in Tongue Cancer
